Gins1 (MGI:MGI:1916520)
GO-CAM causal activity model. Organism: Mus musculus.

Annotated activities:
- Gins1 acts causally upstream of or within inner cell mass cell proliferation (occurs in embryo) [PMID 16287864]
- Gins1 acts causally upstream of or within DNA replication [PMID 16287864]
- Gins1 has protein binding; input Gins4 [PMID 16338220]
Other statements:
- Gins1 (located in cytoplasm) [PMID 16338220]
- Gins1 (located in nucleus) [PMID 16338220]